Variant: LIMS2 mutation
KEGG variant 55679v1, Homo sapiens
Type: Loss of function
Gene: LIMS2  LIM and senescent cell antigen-like-containing domain protein 2 isoform 3

[Variations]
mutations; OmimVar: 607908

[Networks]
Integrin signaling (nt06548)

[Diseases]
Limb-girdle muscular dystrophy (H00593)

[References]
Chardon JW et al. LIMS2 mutations are associated with a novel muscular dystrophy, severe cardiomyopathy and triangular tongues. Clin Genet 88:558-64 (2015) PMID:25589244
